LINC02182 (Homo sapiens): relations recorded in Comparative Toxicogenomics Database

LINC02182 is affected by picloram [PMID 34516295]; rotenone [PMID 29955902].